MNXR201065: reaction in the MetaNetX namespace

Reaction: hexadecanoyl-CoA + 1,2-dihexanoylglycerol = 1,2-dihexanoyl-3-hexadecanoylglycerol + CoA
Mass and charge balanced.
Compounds:
- hexadecanoyl-CoA (MNXM1106160; chebi:57379), C37H62N7O17P3S, charge -4, SMILES CCCCCCCCCCCCCCCC(=O)SCCNC(=O)CCNC(=O)[C@H](O)C(C)(C)COP(=O)([O-])OP(=O)([O-])OC[C@H]1O[C@@H](N2C=NC3=C2N=CN=C3N)[C@H](O)[C@@H]1OP(=O)([O-])[O-]
- 1,2-dihexanoylglycerol (MNXM1129742; chebi:177077), C15H28O5, charge 0, SMILES CCCCCC(=O)OCC(CO)OC(=O)CCCCC
- 1,2-dihexanoyl-3-hexadecanoylglycerol (MNXM1129744; chebi:177079), C31H58O6, charge 0, SMILES CCCCCCCCCCCCCCCC(=O)OCC(COC(=O)CCCCC)OC(=O)CCCCC
- CoA (MNXM727276; chebi:57287), C21H32N7O16P3S, charge -4, SMILES CC(C)(COP(=O)([O-])OP(=O)([O-])OC[C@H]1O[C@@H](N2C=NC3=C2N=CN=C3N)[C@H](O)[C@@H]1OP(=O)([O-])[O-])[C@@H](O)C(=O)NCCC(=O)NCCS

The same reaction in each source database:
- Rhea 68200: 1,2-dihexanoylglycerol + hexadecanoyl-CoA = 1,2-dihexanoyl-3-hexadecanoylglycerol + CoA
